DTTP biosynthesis in Nitrosococcus oceani (strain ATCC 19707 / BCRC 17464 / JCM 30415 / NCIMB 11848 / C-107)

Class: Pyrimidine metabolism

Member: Thymidylate synthase, gene thyA (Noc_0234), UniProt Q3JEI2, EC 2.1.1.45
  dUMP + (6R)-5,10-methylene-5,6,7,8-tetrahydrofolate = 7,8-dihydrofolate + dTMP [RHEA:12104]
  Location: Cytoplasm
  Evidence for the pathway: by sequence model
